Organism: Homo sapiens
Source: HPMR, mainclass

Members (3):
AMIGO1, LRRC4B, LRRC4C

Category: LRR-Ig Receptors